DMKH2-4 (cpd32714) in ModelSEED biochemistry

formula C30H40O2, charge 0, mass 432.645; SMILES CC(C)=CCC/C(C)=C/CC/C(C)=C/CC/C(C)=C/Cc1cc(O)c2ccccc2c1O; InChIKey SXFQXZKGEYHURB-XKFYHEJLSA-N

Synonyms: demethylmenaquinol-4

MetaCyc CPD-21306

Formed in:
- H+ + Geranylgeranyl diphosphate + 1-4-Dihydroxy-2-naphthoate => CO2 + PPi + DMKH2-4 (rxn48456)
Consumed in:
- S-Adenosyl-L-methionine + DMKH2-4 <=> S-Adenosyl-homocysteine + H+ + MKH2-4 (rxn40594, EC 2.1.1.163)